microRNA 122
KEGG ortholog K17020
Symbol: MIR122

## Pathways
* MicroRNAs in cancer (map05206)

## Functional classification
* KEGG Orthology (KO) > Brite Hierarchies > Protein families: signaling and cellular processes > Exosome
* KEGG Orthology (KO) > Brite Hierarchies > RNA family > Non-coding RNAs
* Exosome > Exosomal RNA > Exosomal RNA of hepatic cells
* Non-coding RNAs > Other eukaryotic RNA > Micro RNA

## Genes in model organisms
* Homo sapiens (human): MIR3591, MIR122
* Mus musculus (house mouse): Mir122
* Rattus norvegicus (rat): Mir122, Mir3591
* Danio rerio (zebrafish): mir122

## References
* Girard M et al. miR-122, a paradigm for the role of microRNAs in the liver. J Hepatol 48:648-56 (2008) doi:10.1016/j.jhep.2008.01.019
